# mannosyl-3-phosphoglycerate phosphatase
EC 3.1.3.70
Class: Hydrolases > Acting on ester bonds > Phosphoric-monoester hydrolases
Systematic name: 2-O-(alpha-D-mannosyl)-3-phosphoglycerate phosphohydrolase

[Reaction]
2-O-(alpha-D-mannosyl)-3-phosphoglycerate + H2O = 2-O-(alpha-D-mannosyl)-D-glycerate + phosphate

[Reactions in KEGG]
2-(alpha-D-Mannosyl)-3-phosphoglycerate + H2O <=> 2-O-(alpha-D-Mannosyl)-D-glycerate + Orthophosphate (R05790)

[Substrates]
2-O-(alpha-D-mannosyl)-3-phosphoglycerate; H2O

[Products]
2-O-(alpha-D-mannosyl)-D-glycerate; phosphate

[Pathways]
Fructose and mannose metabolism (map00051)
Metabolic pathways (map01100)

[Comment]
Requires Mg2+. The enzyme from Pyrococcus horikoshii is specific for alpha-D-mannosyl-3-phosphoglycerate and forms part of the pathway for the synthesis of mannosylglycerate.

[Orthologs]
mannosyl-3-phosphoglycerate phosphatase (K07026): E. coli yedP

[History]
EC 3.1.3.70 created 2002

[References]
Empadinhas N et al. Pathway for the synthesis of mannosylglycerate in the hyperthermophilic archaeon Pyrococcus horikoshii. Biochemical and genetic characterization of key enzymes. J Biol Chem 276:43580-8 (2001) PMID:11562374
